# The Hepatitis C Virus P7 Viroporin Cation-selective Channel (HCV-P7) Family (TC 1.A.53)

Transporter Classification Database family. Class 1: Channels/Pores; subclass 1.A: α-Type Channels.

The mechanisms and functions of viral channel proteins have been reviewed by Fischer and Hsu (2011), Fischer et al. (2012) and Hyser and Estes 2015. The P7 (HCV-P7) viroporin of hepatitis C virus is of 63aas with 2 TMSs and is derived from the HCV polyprotein. P7 forms a heptameric ion channel with selectivity for monovalent cations and H+. Ion conduction has been demonstrated both in vivo (in cells) and in vitro (in lipid bilayers) (Clarke et al., 2006). Its ion channel activity is inhibited by amantadine and rimantadine, long alkyl chain imino-sugar derivatives, and amiloride. Another peptide derived from the HCV polyprotein, NS4A, (YP_001491554; 54aas) has also been reported to form pores (Madan et al., 2007). The structure and function of the p7 protein has been reviewed (Atoom et al. 2014). Retarded E2p7 precursor cleavage is essential to regulate the intracellular and secreted levels of E2 through p7-mediated modulation of the cell secretory pathway and to unmask critical novel assembly functions located at the p7 amino-terminus (Denolly et al. 2017). A broad consensus among the p7 variants indicates that distantly related HCVs preserve key features of structure and dynamics (Oestringer et al. 2019).

The two transmembrane domains of p7 are separated by a short basic loop. It forms a cation selective channel whose activity in suspended lipid bilayers. The p7 protein is essential for HCV replication, assembly, release and production of infectious progeny virions (Khaliq et al., 2011). It is required for production of infectious virus in cell culture for the related bovine viral diarrhea virus. It can transport protons, other cations, and carboxyfluorescein (Gan et al. 2014). TMS1 in an α-helical configuration faces the lumen of the channel. There seem to be two forms, one that transports both H+ and carboxyfluorescein, and one that transports H+ but not carboxyfluorescein (Gan et al. 2014). Inhibitors of p7 have been identified (Mathew et al. 2015).

P7 belongs to a functional family of viral ion channels known as viroporins. These are small integral membrane proteins that homo-oligomerize to form channels that mediate cation fluxes across cellular and viral membranes. Precedent for these proteins as therapeutic targets in a clinical setting is provided by the M2 protein of influenza A virus (TC #1.A.19), which is also sensitive to amantadine and related derivatives. p7 is able to replace M2 in a functional assay. Amantadine inhibited both M2 and p7 in this assay at the same concentrations. The basic loop in the cytoplasm is critical for p7 function (Khaliq et al., 2011).

The non-structural protein p7 of Classical Swine Fever Virus (CSFV) is a small hydrophobic polypeptide with an apparent molecular mass of 6 to 7 kDa (70 aas; derived from polyprotein PolG_CSFVA (P19712), 3898 aas). The protein contains two hydrophobic stretches of amino acids interrupted by a short charged segment that is a cytosolic loop. CSFV p7 is critical for virus production and virulence (Gladue et al. 2012). Structure-function analyses in model membranes emulating the ER lipid composition confirmed that CSFV p7 is a pore-forming protein, and that pore-forming activity resides in the C-terminal transmembrane helix. Therefore, p7 is a viroporin which is clearly involved in the process of CSFV virulence in swine. The PolG_CSFVA polyprotein shows low sequence similarity with polyproteins in 1.G.3. CSFVA viroporin is homologous to viroporins from Border disease virus, Bovine diarrhea virus 1, Pronghorn antelope pestivirus and Pestivirus giraffe-1.

As noted above, the p7 peptide contains two putative transmembrane regions connected by a short hydrophilic segment. Expression of p7 protein in E. coli leads to permeabilization of bacterial cells to small molecules (Guo et al., 2013). p7 also enhances the permeability of mammalian cells, increasing the intracellular Ca2+ concentration and the permeability of cells to the translation inhibitor Hygromycin B. It forms homo-oligomers and localizes to the ER at the early stage of expression. It can be transferred to the plasma membrane at a later stage. Detergent permeabilization assays confirmed that p7 is a 2-TMS protein with its N- and C-termini exposed to the ER lumen. Deletion analysis suggested that amino acyl residues 41-63 are essential for viroporin activity of the protein (Guo et al., 2013).

GB virus B (GBV-B), a hepatotropic virus, is closely related to hepatitis C. It infects small New World primates and replicates efficiently in primary hepatocyte cultures and is an attractive surrogate model system. Ghibaudo et al. 2004 characterized signal peptidase processing of the polyprotein segment containing the putative structural proteins. They identified the exact N termini of the mature GBV-B envelope proteins, E1 and E2, and the first nonstructural protein, NS2, by direct amino acid sequencing. These studies document the existence of a previously unrecognized 13-kDa protein (p13) located between E2 and NS2 within the polyprotein. The p13 protein sequence was compared to that of hepatitis C virus p7, a small 2 TMS membrane-spanning protein with a similar location in the polyprotein that has ion channel activity. The C-terminal half of p13 is homologous to p7, suggesting a common function, but the substantially larger size of p13, with 4 rather than 2 predicted transmembrane segments, indicates a different structural organization and/or additional functions. The identification of p13 in the GBV-B polyprotein provides support for the hypothesis that ion channel-forming proteins are essential for the life cycle of flaviviruses, possibly playing a role in virion morphogenesis and/or virus entry into cells (Ghibaudo et al. 2004).

The p7 viroporin of the hepatitis C virus (HCV) forms an intracellular proton-conducting transmembrane channel in virus-infected cells, shunting the pH of intracellular compartments, and thus, helping virus assembly and release. The protein sequences and drug sensitivities of p7 proteins vary between the seven major genotypes of the hepatitis C virus, but the essential channel activity is preserved. Breitinger et al. 2021 investigated the effect of several inhibitors on recombinant HCV p7 channels corresponding to genotypes 1a-b, 2a-b, 3a and 4a. They established a 3-(4,5-dimethylthiazol-2-yl)-2,5-diphenyltetrazolium bromide (MTT)-based cell viability assay for recombinant p7 expressed in HEK293 cells to assess channel activity. Hexamethylene amiloride (HMA) was the most potent inhibitor but possessed cytotoxic activity at higher concentrations. Rimantadine was active against p7 of all genotypes, while amantadine activity was genotype-dependent. Thus, cell viability assays can be used to assess viroporin activity and identify channel inhibitors.

The reaction catalyzed by the heptameric p7 pore is:

Cations (in) cations (out)